MNXR120505: reaction in the MetaNetX namespace

Reaction: NAD(P) (MNXM137) + 9-hydroxyrubrofusarin (MNXM164401) + H2O (WATER) = NAD(P)H (MNXM162231) + O2 (MNXM735438) + rubrofusarin (MNXM81170)
Not balanced or not checked.
Compounds:
- NAD(P) (MNXM137; metacycM:NAD-P-OR-NOP), C21H25N7O14P2*, charge -1, SMILES [*]O[C@@H]1[C@H](O)[C@@H](COP(=O)([O-])OP(=O)([O-])OC[C@H]2O[C@@H]([N+]3=CC=CC(C(N)=O)=C3)[C@H](O)[C@@H]2O)O[C@H]1N1C=NC2=C(N)N=CN=C21
- 9-hydroxyrubrofusarin (MNXM164401; metacycM:CPD-18243), C15H12O6, charge 0, SMILES COC1=C(O)C2=CC3=C(C(=O)C=C(C)O3)C(O)=C2C(O)=C1
- H2O (WATER; mnx:WATER), H2O, charge 0, SMILES [H]O[H]
- NAD(P)H (MNXM162231; metacycM:NADH-P-OR-NOP), C21H26N7O14P2*, charge -2, SMILES [*]O[C@@H]1[C@H](O)[C@@H](COP(=O)([O-])OP(=O)([O-])OC[C@H]2O[C@@H](N3C=CCC(C(N)=O)=C3)[C@H](O)[C@@H]2O)O[C@H]1N1C=NC2=C1N=CN=C2N
- O2 (MNXM735438; chebi:15379), O2, charge 0, SMILES O=O
- rubrofusarin (MNXM81170; chebi:145894), C15H11O5, charge -1, SMILES COC1=CC2=CC3=C(C(=O)C=C(C)O3)C([O-])=C2C(O)=C1
EC numbers: 1.14.13

The same reaction in each source database:
- MetaCyc RXN-16924: rubrofusarin + NAD(P)H + H+ + dioxygen => 9-hydroxyrubrofusarin + NAD(P)+ + H2O
- ModelSEED rxn45010: O2 + H+ + Rubrofusarin + NADH-P-OR-NOP = H2O + NAD-P-OR-NOP + 9-hydroxyrubrofusarin
